Sin3a (MGI:MGI:107157)
Organism: Mus musculus
Type: Gene Ontology causal activity model

Annotated activities:
- Sin3a has DNA binding [direct assay: PMID 14593184]
- Sin3a has RNA polymerase II-specific DNA-binding transcription factor binding; input Mkx [physical interaction: PMID 19235719]
- Sin3a has chromatin binding; input Pck1 [direct assay: PMID 17074803]
- Sin3a has chromatin binding [direct assay: PMID 18212064]
- Sin3a acts causally upstream of or within DNA replication [mutant phenotype: PMID 15998811]
- Sin3a acts causally upstream of or within positive regulation of G2/M transition of mitotic cell cycle [mutant phenotype: PMID 15998811]
- Sin3a acts causally upstream of or within negative regulation of apoptotic process [mutant phenotype: PMID 15998811]
- Sin3a acts causally upstream of or within negative regulation of transcription by RNA polymerase II [genetic interaction: PMID 12649481]
- Sin3a acts causally upstream of or within hematopoietic progenitor cell differentiation [mutant phenotype: PMID 24029230]
- Sin3a acts causally upstream of or within regulation of DNA-templated transcription [mutant phenotype: PMID 15998811]
- Sin3a acts causally upstream of or within cellular response to glucose stimulus [direct assay: PMID 17670746]
- Sin3a acts causally upstream of or within in utero embryonic development [mutant phenotype: PMID 15998811]
- Sin3a acts causally upstream of or within intracellular protein localization [mutant phenotype: PMID 15998811]
- Sin3a acts causally upstream of or within response to methylglyoxal [direct assay: PMID 17670746]
- Sin3a has protein binding; input Phf12 [physical interaction: PMID 11390640]
- Sin3a has protein binding [physical interaction: PMID 11390640]
- Sin3a has protein binding; input Hdac7 [physical interaction: PMID 10640276]
- Sin3a has protein binding; input Suds3 [physical interaction: PMID 15489224]
- Sin3a has protein binding; input Mnt [physical interaction: PMID 16103876]
- Sin3a has protein binding; input Cbfa2t2 [physical interaction: PMID 16227606]
- Sin3a has protein binding; input Ogt [physical interaction: PMID 17670746]
- Sin3a has protein binding; input Mxd3 [physical interaction: PMID 8521822]
- Sin3a has protein binding; input Mxd4 [physical interaction: PMID 8521822]
- Sin3a has protein binding; input Runx1t1 [physical interaction: PMID 16227606]
- Sin3a has protein binding; input Lrch4 [physical interaction: PMID 16449650]
- Sin3a has protein binding; input Etv6 [physical interaction: PMID 12527908]
- Sin3a has transcription corepressor activity [mutant phenotype: PMID 15998811]
- Sin3a has transcription factor binding; input Ikzf1 [physical interaction: PMID 15767674]
- Sin3a has transcription factor binding; input Mecp2 [physical interaction: PMID 14593184]
Other statements:
- Sin3a (located in kinetochore) [direct assay: PMID 14519686]
- Sin3a (part of transcription regulator complex) [physical interaction: PMID 17182846]
- Sin3a (part of transcription repressor complex) [physical interaction: PMID 17182846]